# MYT1 (myelin transcription factor 1)

Organism: Homo sapiens
Source: CollecTRI
Content: signed transcription factor to target gene interactions collected from curated and text-mined resources

Activated targets (2):
- NEUROG3 (neurogenin 3): GEREDB; PMID 18394599
- GCG (glucagon): GEREDB; PMID 18394599

Repressed targets (1):
- YAP1 (Yes1 associated transcriptional regulator): SIGNOR; PMID 30312684

Targets with no sign in the literature, counted as activated by default (6):
- PTEN (phosphatase and tensin homolog): ExTRI; PMID 24828497
- ACHE (acetylcholinesterase (Yt blood group)): ExTRI; PMID 14962745
- MBP (myelin basic protein): ExTRI; PMID 20607863
- KDM1A (lysine demethylase 1A): ExTRI; PMID 24828497
- PLP1 (proteolipid protein 1): ExTRI; PMID 12356912, 8530187
- OPALIN (oligodendrocytic myelin paranodal and inner loop protein): ExTRI; PMID 20607863
